Ortholog: Marburgvirus RNA-directed RNA polymerase L
KEGG ortholog K25336
Symbol: L
EC: 2.7.7.48, 2.7.7.88, 3.6.1.-, 2.1.1.-

Pathways:
* Viral replication (map03240)
* Virion - Ebolavirus, Lyssavirus and Morbillivirus (map03265)

Functional classification:
* KEGG Orthology (KO) > Brite Hierarchies > Viral protein families > Viral proteins
* Enzymes > 2. Transferases > 2.7  Transferring phosphorus-containing groups > 2.7.7  Nucleotidyltransferases > 2.7.7.48  RNA-directed RNA polymerase
* Enzymes > 2. Transferases > 2.7  Transferring phosphorus-containing groups > 2.7.7  Nucleotidyltransferases > 2.7.7.88  GDP polyribonucleotidyltransferase
* Viral proteins > -ssRNA viruses > Marburg marburgvirus

Cross-references:
* GO: 0003968 0004482

References:
* Muhlberger E et al. The nucleotide sequence of the L gene of Marburg virus, a filovirus: homologies with paramyxoviruses and rhabdoviruses. Virology 187:534-47 (1992) PMID:1546452
